candoxatrilat
Rattus norvegicus, Comparative Toxicogenomics Database, MeSH C060942

Interactions in context:
- candoxatrilat inhibits the reaction [Carbon Tetrachloride results in decreased secretion of NPPA protein] (PMID 16449355)
